Protein: Dclre1c (DNA cross-link repair 1C)
Species: Mus musculus
Database: PhosphoSitePlus regulatory sites
Protein type: DNA repair, damage; Deoxyribonuclease; EC 3.1.-.-
UniProt: Q8K4J0

Modified sites with a known effect (1):
- S518 phosphorylation: SSIETGGsQSPKLCS | process: cell growth, induced | PMID 22476261
